15-hydroxy-5,8,11,13-eicosatetraenoic acid
Rattus norvegicus, Comparative Toxicogenomics Database, MeSH C025984

15-hydroxy-5,8,11,13-eicosatetraenoic acid affects the activity of protein:
- Kcna5, Kcnb1, Kcnc4 (PMID 18984061)

Interactions in context:
- ALOX15 protein results in increased chemical synthesis of 15-hydroxy-5,8,11,13-eicosatetraenoic acid (PMID 18984061)
- cinnamyl-3,4-dihydroxycyanocinnamate inhibits the reaction [[[Oxygen deficiency results in increased activity of ALOX15 protein] which results in increased chemical synthesis of 15-hydroxy-5,8,11,13-eicosatetraenoic acid] which results in decreased expression of KCNA5 mRNA] (PMID 18984061)
- Masoprocol inhibits the reaction [[[Oxygen deficiency results in increased activity of ALOX15 protein] which results in increased chemical synthesis of 15-hydroxy-5,8,11,13-eicosatetraenoic acid] which results in decreased expression of KCNA5 mRNA] (PMID 18984061)
- [Oxygen deficiency results in increased activity of ALOX15 protein] which results in increased chemical synthesis of 15-hydroxy-5,8,11,13-eicosatetraenoic acid (PMID 18984061)
- [[Oxygen deficiency results in increased activity of ALOX15 protein] which results in increased chemical synthesis of 15-hydroxy-5,8,11,13-eicosatetraenoic acid] which results in decreased expression of KCNA5 mRNA (PMID 18984061)
- [[Oxygen deficiency results in increased activity of ALOX15 protein] which results in increased chemical synthesis of 15-hydroxy-5,8,11,13-eicosatetraenoic acid] which results in decreased expression of KCNA5 protein (PMID 18984061)
